Spermidine biosynthesis in Helicobacter pylori (strain Shi470)

Class: Amine and polyamine biosynthesis

Sub-pathway: spermidine from putrescine
Step 1 of 1: Polyamine aminopropyltransferase, gene speE (HPSH_02640), UniProt B2USZ6, EC 2.5.1.16
  S-adenosyl 3-(methylsulfanyl)propylamine + putrescine = S-methyl-5'-thioadenosine + spermidine + H(+) [RHEA:12721]
  Location: Cytoplasm
  Evidence for the pathway: by sequence model
